# Dual specificity protein phosphatase CDC14B (gene CDC14B, UniProt O60729, HMDBP08899, locus 9q22.3); also called CDC14 cell division cycle 14 homolog B, SubName: cDNA FLJ44424 fis, clone UTERU2005621, highly similar to Dual specificity protein phosphatase CDC14B (EC 3.1.3.48)

Organism: Homo sapiens
Type: enzyme
EC: 3.1.3.16, 3.1.3.48
Location: Cytoplasmic; Nucleus; Nucleus; nucleolus; nucleoplasm
General function: Involved in phosphatase activity
Specific function: Dual-specificity phosphatase involved in DNA damage response. Essential regulator of the G2 DNA damage checkpoint: following DNA damage, translocates to the nucleus and dephosphorylates FZR1/CDH1, a key activator of the anaphase promoting complex/cyclosome (APC/C). Dephosphorylation of FZR1/CDH1 activates the APC/C, leading to the ubiquitination of PLK1, preventing entry into mitosis. Preferentially dephosphorylates proteins modified by proline-directed kinases.
Domains: DSPc (PF00782)

## Reactions
Protein tyrosine phosphate + Water = protein tyrosine + Phosphate (experimental data)
A phosphoprotein + Water = a protein + Phosphate (experimental data)

## Associated metabolites
Phosphate; Calcium; Water

## Pathways
Cell cycle (map04110)

## Gene Ontology
Biological process: DNA repair; G2/M transition DNA damage checkpoint; activation of anaphase-promoting complex activity
Cellular component: nuclear membrane; nucleoplasm; nucleolus
Function: catalytic activity; hydrolase activity; phosphoric ester hydrolase activity; phosphatase activity; phosphoprotein phosphatase activity; protein tyrosine/serine/threonine phosphatase activity; hydrolase activity, acting on ester bonds; protein tyrosine phosphatase activity
Molecular function: protein serine/threonine phosphatase activity; protein tyrosine phosphatase activity; protein tyrosine/serine/threonine phosphatase activity
Process: phosphate metabolic process; metabolic process; protein amino acid dephosphorylation; dephosphorylation; cellular metabolic process; phosphorus metabolic process

## References
PMID 15164053, PMID 18662541, PMID 9367992, PMID 12134069, PMID 11901424, PMID 12853468